Protein complexes predicted from mass spectrometry experiments, hu.MAP 3.0, confidence level 6 of 6 (1 is the highest)
Organism: Homo sapiens

Complex 14405.1: SFPQ, NONO, ESCO2, PROSER1, ZNF677, PSPC1, IFI27L1, ORC6
Complex 14406.1: DGKG, DGKD, DGKH, DHTKD1
Complex 14407.1: LILRA1, LILRA3, LILRB1
Complex 14408.1: FANCG, FANCA, POU2F2, FAAP20, MRI1
Complex 14409.1: FUT1, RTL9, UGT1A7, UGT1A8
Complex 14410.1: TEX9, CCDC148, NOL4L
Complex 14411.1: SPANXN5, DESI1, LACC1
Complex 14412.1: MRFAP1L1, ZNF337
Complex 14413.1: WNT3, WNT3A
Complex 14414.1: PER2, GAPVD1, FAM110C, ZNF618, SNX22, SNX24
Complex 14415.1: TRMT61A, ARHGEF12, TRMT6
Complex 14416.1: NMB, PLA2G2D
Complex 14417.1: CREB1, ATF1, NFIL3, ARHGAP22
Complex 14418.1: TULP1, TULP3, TUB, SMYD5, ANKRD54, RNF138, AKT1S1, LYSMD1
Complex 14419.1: ACAT1, RNF183, ACAT2, STRADB
Complex 14420.1: ART1, CD226, TTC7B, OR52N5, ABHD8
Complex 14421.1: SOX14, SOX2, ARPIN, SOX21
Complex 14422.1: SMAD7, VNN1, COX18, PCOLCE2
Complex 14423.1: TRAF5, CD40, COG7, ATP7A, COG2, COG1, COG3, COG8, COG4, COG5, COG6
Complex 14424.1: CHCHD2P9, ZNF275, H2AB1, P0C5Z0, RAB15, ZNF335
Complex 14425.1: CSNK2A2, NKAPL, HAGHL, TTLL7, VSX1
Complex 14426.1: KCNA4, FGF13, ZFP64
Complex 14427.1: ADD1, ADD2, FAM78A, DPPA4, ANKRD29
Complex 14428.1: SHTN1, PAFAH1B1, PAFAH1B2, PAFAH1B3, DIXDC1, CEP135, KIF20B, CCSER1, NDEL1, CCSER2, NDE1, ANKRD26
Complex 14429.1: F13A1, CLEC3B, ALOX15, CASP1, MMP12, CARD16, CASP12, ABCA12, PLIN2
Complex 14430.1: VWC2L, ERI3, STAT6, NR1I3, NCOA1, SPX
Complex 14431.1: PTH1R, ORMDL1, SLC22A14
Complex 14432.1: BMP15, AMD1
Complex 14433.1: RAMP2, CYP27C1, SLC25A42, MTFMT, DNAJC25
Complex 14434.1: CEMIP, Q8WX39, CBLN4, NKIRAS1, IGSF9, MGAT4B
Complex 14435.1: MSX1, CCN2, C4orf17
Complex 14436.1: ARMS2, ANXA13, APBB1IP
Complex 14437.1: HOXB1, AK2, HOXD1
Complex 14438.1: HABP4, JADE1, ING4
Complex 14439.1: P51784, TCEAL4, ZFHX2
Complex 14440.1: ABLIM3, SEC31A, GNPDA1, GNPDA2, ACCS, AMDHD2
Complex 14441.1: SLC43A1, ACKR3, GJB2, ZACN
Complex 14442.1: UBA6, PDLIM1, NHERF1, DENR, AK1, LTA4H, PLS3, PKM, ME2, APEX1, LAP3, BLVRB, ADSL, ATIC, GARS1, AARS1, HINT1, GMPS, PGD, YARS1, USP14, BID, UBE2M, FGF12, ETF1, UBE2L3, HMGCS1, PLCB3, PTPN11, RIPPLY1, SCRN1, TRAP1, PIN1, PLS1, LASP1, PPA1, UAP1, HADH, LACTB2, NT5DC1, CABCOCO1, SGPP2, THAP8, UBLCP1, RSAD2, EFHD2, CHMP4A, PPA2, RANBP3, UBE2T, XPNPEP1, OLA1, PNPO, UBA2, TES, CHORDC1, CDV3
Complex 14443.1: TSPOAP1, CD8B, SRC, ROM1, C17orf78, ACBD7, TRMO, CD244
Complex 14444.1: VPS26C, CCDC22, TFDP1, TGIF1, CCDC93, ATAD3C, VPS35L, COMMD6, COMMD7, COMMD2, FBXO39, COMMD1, DENND10, ODAD1, COMMD5, COMMD4, COMMD8, COMMD9, COMMD3, VPS29, COMMD10
